In Silico Genomic and Metabolic Atlas of Limosilactobacillus reuteri DSM 20016: An Insight into Human Health
In Silico Genomic and Metabolic Atlas of Limosilactobacillus reuteri DSM 20016: An Insight into Human Health. Paisleigh Smythe, et al. Microorganisms. 2022 Jul;10(7):1341. PMC9320016, F8

Pathway of glycolysis within L. reuteri DSM 20016, showcasing the EMP (right) and PKP (left) pathway and the relevant genes for each step. There are some missing genes and pathways, however. Due to the production of lactate, there is most likely an alternative mechanism.
